Changes in glucose metabolism and related signaling pathways in cancer
Metabolic reprogramming in cancer: signaling pathways and therapeutic targets. Shi Dong, et al. Mol Cancer. 2026;25(NA). PMC12967016, F1

Changes in glucose metabolism and related signaling pathways in cancer. Cancer cells significantly enhance glucose uptake and glycolytic flux by upregulating the expression of glucose transporters and the activity of key glycolytic enzymes (e.g., HK2, PKM2 and LDHA). This metabolic reprogramming not only efficiently converts glucose into lactate and ATP but also activates multiple metabolic branches such as the pentose phosphate pathway, serine synthesis pathway, and hexosamine biosynthesis pathway, providing essential precursors for the synthesis of macromolecules, including nucleic acids, proteins, and lipids required for tumor cell proliferation. In addition, the substantial amount of lactate generated by tumor cell glycolysis is extruded into the tumor microenvironment via MCT4, where it serves as a metabolic substrate utilized by stromal cells, immune cells, and other components, thereby reshaping the microecology. Meanwhile, intracellular lactate can function as an epigenetic regulator, modulating the transcription of relevant genes through mechanisms such as lactylation. This process helps sustain and reinforce the glycolytic phenotype of tumor cells, establishing a positive feedback loop that continuously drives malignant tumor progression. HK2, hexokinase 2; PKM2, pyruvate kinase 2; LDHA, lactate dehydrogenase A; MCT4, monocarboxylate transporter 4; G6PD, glucose-6-phosphate dehydrogenase; TKT, transketolase; PPP, pentose phosphate pathway; PHGDH, phosphoglycerate dehydrogenase; SHMT, serine hydroxymethyltransferase; PDH, pyruvate dehydrogenase. PDK, pyruvate dehydrogenase kinase, HDACs, histone deacetylases

Possible Homo sapiens genes, matched automatically to the figure's text: HK2, KRAS, MYC, LDHA, G6PD, TKT, GFPT1, GFPT2, PHGDH, SHMT1, LDHB, METTL1, ECT
